Organisms with evidence: Mycobacterium tuberculosis variant bovis, Mycobacterium tuberculosis H37Rv, Mycobacterium marinum
Source: MetaCyc
The source copy stores no step order; order and directions below are inferred from shared metabolites.

Reactions in order:
1. behenate + ATP + H+ => (behenoyl)adenylate + diphosphate
   enzyme: long-chain fatty acid adenylase/transferase [Mycobacterium bovis], encoded by fadD26 (BQ2027_MB2955)
2. (behenoyl)adenylate + a holo-[(phenol)carboxyphthiodiolenone synthase] => a behenoyl-[(phenol)carboxyphthiodiolenone synthase] + AMP + H+
   enzyme: long-chain fatty acid adenylase/transferase [Mycobacterium bovis], encoded by fadD26 (BQ2027_MB2955)
   follows step 4
3. a behenoyl-[(phenol)carboxyphthiodiolenone synthase] + 3 malonyl-CoA + 2 (S)-methylmalonyl-CoA + 5 NADPH + 10 H+ => a C34-carboxyphthiodiolenone-[(phenol)carboxyphthiodiolenone synthase] + 5 NADP+ + 2 H2O + 5 CO2 + 5 coenzyme A (EC 2.3.1.292)
   enzyme: C33-phthiodiolenone synthase [Mycobacterium bovis], encoded by ppsE (BQ2027_MB2960) + ppsD (BQ2027_MB2959) + ppsC (BQ2027_MB2958) + ppsB (BQ2027_MB2957) + ppsA (BQ2027_MB2956)
4. a C34-carboxyphthiodiolenone-[(phenol)carboxyphthiodiolenone synthase] + H2O => C34-carboxyphthiodiolenone + a holo-[(phenol)carboxyphthiodiolenone synthase] + H+ (EC 3.1.2.M1)
   enzyme: C34-carboxyphthiodiolenone A-[phthiodiolenone synthase] thioesterase [Mycobacterium tuberculosis], encoded by tesA (Rv2928)
5. C34-carboxyphthiodiolenone + H+ => C33-phthiodiolenone A + CO2 (EC 4.1.1.M4)
   no enzyme is linked to this step in the database
6. C33-phthiodiolenone A + NADPH + H+ => C33-phthiodiolone A + NADP+ (EC 1.1.1.M10)
   enzyme: C33-phthiodiolenone A reductase [Mycobacterium tuberculosis], encoded by Rv2953
   enzyme: C33-phthiodiolenone A reductase [Mycobacterium bovis], encoded by Mb2977 (BQ2027_MB2977)
7. C33-phthiodiolone A + NADPH + H+ => C33-phthiotriol A + NADP+ (EC 1.1.1.M11)
   enzyme: C33-phthiodiolone ketoreductase [Mycobacterium marinum], encoded by MMAR_1758 (B2HIL3)
   enzyme: phthiodiolone ketoreductase [Mycobacterium tuberculosis], encoded by Rv2951c
   enzyme: C33-phthiodiolone ketoreductase [Mycobacterium bovis], encoded by Mb2975c (BQ2027_MB2975C)
8. S-adenosyl-L-methionine + C33-phthiotriol A => C34-phthiocerol A + S-adenosyl-L-homocysteine + H+ (EC 2.1.1.M12)
   enzyme: C33-phthiotriol methyltransferase [Mycobacterium bovis], encoded by Mb2976 (BQ2027_MB2976)
   enzyme: C33-phthiotriol methyltransferase [Mycobacterium tuberculosis], encoded by Rv2952

Genes (14): fadD26, ppsE, ppsD, ppsC, ppsB, ppsA, tesA, Rv2953, Mb2977, MMAR_1758, Rv2951c, Mb2975c, Mb2976, Rv2952

The pathway described above is: phthiocerol biosynthesis

Identifier: PWY-7741
Pathway class: Fatty Acid and Lipid Biosynthesis
Expected taxonomic range: Nocardiaceae; Mycobacteriaceae
